A pathway in Homo sapiens.


Gene products (9): TBC1D4, AS160p, SLC2A4, INSR, IRS1, AKT2, RPS6, RPS6KB1, MTOR

Small molecules: X (CHEBI:36080), Xp (KEGG Compound C00562)

This is the pathway: Insulin signaling in adipocytes (diabetic condition)
Organism: Homo sapiens. WikiPathways WP3635.
Classified as: diabetes mellitus; insulin signaling pathway; fat cell

The paper describes insulin signaling in human adipocytes under normal and diabetic states using mathematical models based on experimental data. This model corresponds to insulin signaling under diabetic condition. Insulin signaling under normal condition is represented in WP3634.
The model has been converted to GPML using the PathSBML plugin from PathVisio, importing the model BIOMD0000000449 from the BioModels Database directly. The layout has been improved manually.

References:
- Brännmark C et al. (2013) Insulin signaling in type 2 diabetes: experimental and modeling analyses reveal mechanisms of insulin resistance in human adipocytes. J Biol Chem. PMID 23400783